Benzalkonium Compounds
Mus musculus, Comparative Toxicogenomics Database, MeSH D001548

Benzalkonium Compounds results in increased expression of mRNA:
- Acod1, Ada, Aqp3, Areg, Arg2, Bcl3, Ccl2, Ccl7, Ccn3, Ccr5, Cd300c2, Chi3l1, Chil3, Clcf1, Cxcl2, Cxcl3, Cxcl5, Elf3, Endou, Exo1, Sack1a, Fgr, Flg, Gpx2, Hbegf, Hif1a, Ighg3, Il13ra2, Il23a, Il36a, Il36b, Il36g, Il6, Inhba, Klk8, Krt6b, Lce1g, Lce3c, Lst1, Mmp12, Olr1, Pbk, Pglyrp3, Serpine1, Sfn, Sprr1a, Sprr1b, Sprr2a1, Sprr2a3, Sprr2b, Sprr2f, Sprr2h, Sprr2i, Tgm3, Thbs1, Tlr1, Tmprss11b, Tnf, Tnfaip6, Tnfrsf9, Trem2 (PMID 30171875)
- Aacs, Acp6, Acsl4, Cfap61, Cyp51, Dhcr24, Elovl6, Etnk1, Hmgcr, Hmgcs2, Hsd17b7, Idi1, Insig1, Ldlr, Msmo1, Pgp, Plcxd3, Prkaa2, Prkag2, Slc16a1, Sqle (PMID 31199489)
- Cxcl10, Il17f (PMID 23445166)

Benzalkonium Compounds results in decreased expression of mRNA:
- Adora1, Btc, Ccl24, Ccr4, Cfd, Chrnb4, Cimap1d, Egf, Hamp2, Hoxa7, Ighd, Il31ra, Il34, Isl1, Lce1m, Mesp2, Orm1, Pla2g5, Sfrp4, Skint7, Tgm7, Trdc, Trdv4, Upk3b, Xcl1 (PMID 30171875)
- Adh1, Alb, Apoa1, Apoa2, Apoc1, Art3, Atp5f1e, Atp5mg, Dlk1, Eno1, Kdm8, Ldha, Loxl1, Mt2, Mthfd2, Odc1, Pcsk9, Pnpla2, Polr1d, Ppara, Scd1, Sesn2, Tpi1, Uqcrq (PMID 31199489)

Benzalkonium Compounds results in increased expression of protein:
- Ccl11, Ccl2, Ccl3, Ccl4, Ccl5, Ccl7, Csf1, Csf2, Csf3, Cxcl1, Cxcl10, Cxcl2, Cxcl5, Ifna, Ifng, Il10, Il15, Il18, Il1a, Il1b, Il22, Il27, Il3, Il31, Il4, Il5, Il6, Lif, Tgfb1, Tnf (PMID 30517752)

Benzalkonium Compounds results in decreased activity of protein:
- Dhcr7 (PMID 26919959)

Benzalkonium Compounds results in decreased expression of protein:
- Ocln (PMID 29514330)

Benzalkonium Compounds results in increased activity of protein:
- Tlr4 (PMID 29514330)

Interactions in context:
- [IL6 protein affects the susceptibility to Benzalkonium Compounds] which affects the expression of ADRA2A mRNA (PMID 30171875)
- [IL6 protein affects the susceptibility to Benzalkonium Compounds] which affects the expression of AGTR2 mRNA (PMID 30171875)
- [IL6 protein affects the susceptibility to Benzalkonium Compounds] which affects the expression of C1S2 mRNA (PMID 30171875)
- [IL6 protein affects the susceptibility to Benzalkonium Compounds] which affects the expression of C3 mRNA (PMID 30171875)
- [IL6RA gene mutant form results in increased susceptibility to Benzalkonium Compounds] which results in increased expression of CCL3 protein (PMID 31158415)
- [IL6RA gene mutant form results in increased susceptibility to Benzalkonium Compounds] which results in increased expression of CCL4 protein (PMID 31158415)
- [IL6 protein affects the susceptibility to Benzalkonium Compounds] which affects the expression of CD177 mRNA (PMID 30171875)
- [IL6 protein affects the susceptibility to Benzalkonium Compounds] which affects the expression of CD274 mRNA (PMID 30171875)
- [IL6 protein affects the susceptibility to Benzalkonium Compounds] which affects the expression of CTPS1 mRNA (PMID 30171875)
- [IL6RA gene mutant form results in increased susceptibility to Benzalkonium Compounds] which results in increased expression of CXCL10 protein (PMID 31158415)
- [IL6RA gene mutant form results in increased susceptibility to Benzalkonium Compounds] which results in increased expression of CXCL2 protein (PMID 31158415)
- [IL6 protein affects the susceptibility to Benzalkonium Compounds] which affects the expression of CXCL3 mRNA (PMID 30171875)
- [IL6 protein affects the susceptibility to Benzalkonium Compounds] which affects the expression of CXCL5 mRNA (PMID 30171875)
- [IL6 protein affects the susceptibility to Benzalkonium Compounds] which affects the expression of FOXC1 mRNA (PMID 30171875)
- [IL6 protein affects the susceptibility to Benzalkonium Compounds] which affects the expression of FOXN1 mRNA (PMID 30171875)
- [IL6 protein affects the susceptibility to Benzalkonium Compounds] which affects the expression of FOXP3 mRNA (PMID 30171875)
- [IL6 protein affects the susceptibility to Benzalkonium Compounds] which affects the expression of GATA3 mRNA (PMID 30171875)
- [IL6 protein affects the susceptibility to Benzalkonium Compounds] which affects the expression of GSDMA3 mRNA (PMID 30171875)
- [IL6 protein affects the susceptibility to Benzalkonium Compounds] which affects the expression of HCK mRNA (PMID 30171875)
- [IL6 protein affects the susceptibility to Benzalkonium Compounds] which affects the expression of HGF mRNA (PMID 30171875)
- [IL6 protein affects the susceptibility to Benzalkonium Compounds] which affects the expression of IGHA mRNA (PMID 30171875)
- [IL6RA gene mutant form results in increased susceptibility to Benzalkonium Compounds] which results in decreased expression of IL10 protein (PMID 31158415)
- [IL6RA gene mutant form results in increased susceptibility to Benzalkonium Compounds] which results in increased expression of IL1A protein (PMID 31158415)
- [IL6RA gene mutant form results in increased susceptibility to Benzalkonium Compounds] which results in increased expression of IL1B protein (PMID 31158415)
- [IL6 protein affects the susceptibility to Benzalkonium Compounds] which affects the expression of IL1F10 mRNA (PMID 30171875)
- [IL6RA gene mutant form results in increased susceptibility to Benzalkonium Compounds] which results in increased expression of IL22 protein (PMID 31158415)
- [IL6RA gene mutant form results in increased susceptibility to Benzalkonium Compounds] which results in decreased expression of IL4 protein (PMID 31158415)
- IL6 protein affects the susceptibility to Benzalkonium Compounds (PMID 30171875)
- [IL6 protein affects the susceptibility to Benzalkonium Compounds] which affects the expression of KRT2 mRNA (PMID 30171875)
- [IL6 protein affects the susceptibility to Benzalkonium Compounds] which affects the expression of KRTAP14 mRNA (PMID 30171875)
- [IL6 protein affects the susceptibility to Benzalkonium Compounds] which affects the expression of KRTAP16-3 mRNA (PMID 30171875)
- [IL6 protein affects the susceptibility to Benzalkonium Compounds] which affects the expression of KRTAP19-2 mRNA (PMID 30171875)
- [IL6 protein affects the susceptibility to Benzalkonium Compounds] which affects the expression of KRTAP19-5 mRNA (PMID 30171875)
- [IL6 protein affects the susceptibility to Benzalkonium Compounds] which affects the expression of KRTAP19-9B mRNA (PMID 30171875)
- [IL6 protein affects the susceptibility to Benzalkonium Compounds] which affects the expression of KRTAP6-1 mRNA (PMID 30171875)
- [IL6 protein affects the susceptibility to Benzalkonium Compounds] which affects the expression of KRTAP6-2 mRNA (PMID 30171875)
- [IL6 protein affects the susceptibility to Benzalkonium Compounds] which affects the expression of LTB mRNA (PMID 30171875)
- [IL6 protein affects the susceptibility to Benzalkonium Compounds] which affects the expression of MMP25 mRNA (PMID 30171875)
- [IL6 protein affects the susceptibility to Benzalkonium Compounds] which affects the expression of MMP9 mRNA (PMID 30171875)
- [IL6 protein affects the susceptibility to Benzalkonium Compounds] which affects the expression of MRGPRA2B mRNA (PMID 30171875)
- [IL6 protein affects the susceptibility to Benzalkonium Compounds] which affects the expression of MSX2 mRNA (PMID 30171875)
- [IL6 protein affects the susceptibility to Benzalkonium Compounds] which affects the expression of MYLK3 mRNA (PMID 30171875)
- [IL6 protein affects the susceptibility to Benzalkonium Compounds] which affects the expression of NRG2 mRNA (PMID 30171875)
- [IL6 protein affects the susceptibility to Benzalkonium Compounds] which affects the expression of PDCD1 mRNA (PMID 30171875)
- [IL6 protein affects the susceptibility to Benzalkonium Compounds] which affects the expression of PROKR2 mRNA (PMID 30171875)
- [IL6 protein affects the susceptibility to Benzalkonium Compounds] which affects the expression of PTX3 mRNA (PMID 30171875)
- [IL6 protein affects the susceptibility to Benzalkonium Compounds] which affects the expression of REG1 mRNA (PMID 30171875)
- [IL6 protein affects the susceptibility to Benzalkonium Compounds] which affects the expression of REG3G mRNA (PMID 30171875)
- [IL6 protein affects the susceptibility to Benzalkonium Compounds] which affects the expression of RYR1 mRNA (PMID 30171875)
- [IL6 protein affects the susceptibility to Benzalkonium Compounds] which affects the expression of SAA3 mRNA (PMID 30171875)
- [IL6 protein affects the susceptibility to Benzalkonium Compounds] which affects the expression of SERPINB13 mRNA (PMID 30171875)
- [IL6 protein affects the susceptibility to Benzalkonium Compounds] which affects the expression of SIGLECE mRNA (PMID 30171875)
- [IL6 protein affects the susceptibility to Benzalkonium Compounds] which affects the expression of SOX21 mRNA (PMID 30171875)
- [IL6 protein affects the susceptibility to Benzalkonium Compounds] which affects the expression of SRMS mRNA (PMID 30171875)
- [IL6 protein affects the susceptibility to Benzalkonium Compounds] which affects the expression of ST14 mRNA (PMID 30171875)
- [IL6 protein affects the susceptibility to Benzalkonium Compounds] which affects the expression of TFAP2B mRNA (PMID 30171875)
- [IL6 protein affects the susceptibility to Benzalkonium Compounds] which affects the expression of TNFRSF13C mRNA (PMID 30171875)
- [IL6 protein affects the susceptibility to Benzalkonium Compounds] which affects the expression of TNFRSF26 mRNA (PMID 30171875)
- [IL6 protein affects the susceptibility to Benzalkonium Compounds] which affects the expression of TNFSF8 mRNA (PMID 30171875)
- [IL6 protein affects the susceptibility to Benzalkonium Compounds] which affects the expression of TSLP mRNA (PMID 30171875)
- [IL6 protein affects the susceptibility to Benzalkonium Compounds] which affects the expression of VTCN1 mRNA (PMID 30171875)
- [IL6RA gene mutant form results in increased susceptibility to Benzalkonium Compounds] which results in increased expression of IL6 protein (PMID 31158415)
- IL6RA gene mutant form results in increased susceptibility to Benzalkonium Compounds (PMID 31158415)

Effects on cell and tissue processes:
- [[Benzalkonium Compounds affects host-mediated regulation of intestinal microbiota composition] which affects bile acid metabolic process] which affects the abundance of Bile Acids and Salts, in Liver, Feces (PMID 39363503)
- Benzalkonium Compounds results in increased cell death, in Pluripotent Stem Cells, Cell Line (PMID 20048105)
- Benzalkonium Compounds inhibits the reaction [INS protein results in increased establishment of protein localization to plasma membrane], in 3T3-L1 Cells (PMID 30591588)
- Benzalkonium Compounds inhibits the reaction [[INS protein results in increased establishment of protein localization to plasma membrane] which affects the localization of SLC2A4 protein], in 3T3-L1 Cells (PMID 30591588)
- [IL6RA gene mutant form results in increased susceptibility to Benzalkonium Compounds] which results in decreased gamma-delta T cell differentiation, in Epidermis, Monocytes (PMID 31158415)
- Benzalkonium Compounds results in increased inflammatory response, in Epidermis (PMID 30171875)
- [IL6 protein affects the susceptibility to Benzalkonium Compounds] which affects inflammatory response, in Epidermis (PMID 30171875)
- Benzalkonium Compounds results in increased negative regulation of cholesterol biosynthetic process, in Cell Line, Tumor (PMID 26919959)
- Benzalkonium Compounds results in increased neutrophil activation involved in immune response, in Skin, Neutrophils (PMID 30517752)
- [IL6RA gene mutant form results in increased susceptibility to Benzalkonium Compounds] which results in increased positive regulation of cellular extravasation, in Epidermis, Monocytes (PMID 31158415)
- Benzalkonium Compounds results in increased positive regulation of cytokine production involved in immune response, in Skin (PMID 30517752)
- Benzalkonium Compounds results in increased positive regulation of monocyte extravasation, in Skin, Monocytes (PMID 30517752)
- Benzalkonium Compounds results in increased positive regulation of neutrophil extravasation, in Skin, Neutrophils (PMID 30517752)
- Benzalkonium Compounds results in increased positive regulation of toll-like receptor 4 signaling pathway, in Plasma (PMID 29514330)
- Benzalkonium Compounds affects regulation of triglyceride metabolic process, in Brain (PMID 31199489)
- Benzalkonium Compounds affects response to symbiotic bacterium, in Gastrointestinal Tract (PMID 29514330)
- Benzalkonium Compounds affects sterol homeostasis, in Brain (PMID 31199489)
- Benzalkonium Compounds affects sterol metabolic process, in Brain (PMID 31199489)
- Benzalkonium Compounds affects triglyceride homeostasis, in Brain (PMID 31199489)
